Relations of Homo sapiens CDK1 in INOH, through Pathway Commons
Pathway Commons derived these pairs by rule from the database's reactions. Any PMIDs belong to those reactions, and may not test the pair. Where INOH names a whole class, such as kinases, every member is listed, tested or not.

CDK1 changes the state of AKT1 [PMID 8978681, 9228007, 9445477, 9690513, 9722592, 10377409 and 1348 more]; AKT2 [PMID 13678960, 15996891, 16303314]; AKT3 [PMID 13678960, 15996891, 16303314].
CDK1 controls phosphorylation of AKT1 [PMID 8978681, 9228007, 9445477, 9690513, 9722592, 10377409 and 1346 more]; AKT2 [PMID 15996891, 16303314]; AKT3 [PMID 15996891, 16303314].